Relations between molecules in a Homo sapiens pathway from INOH.
The pairs below are inferred automatically from reactions and complexes. Any citations are for those, not for the pair itself. Where INOH names a whole class, such as kinases, every member is listed, tested or not.

- Each of 2-Oxo-glutaric acid, 4-Hydroxy-2-oxo-glutaric acid, L-erythro-4-Hydroxy-glutamic acid, L-glutamic acid is consumed under control of GOT1, GOT2.
- Each of 2-Oxo-glutaric acid, L-erythro-4-Hydroxy-glutamic acid is used to produce 4-Hydroxy-2-oxo-glutaric acid, L-glutamic acid.
- Each of 4-Hydroxy-2-oxo-glutaric acid, L-glutamic acid is used to produce 2-Oxo-glutaric acid, L-erythro-4-Hydroxy-glutamic acid.
- Each of GOT1, GOT2 controls production of 2-Oxo-glutaric acid, 4-Hydroxy-2-oxo-glutaric acid, L-erythro-4-Hydroxy-glutamic acid, L-glutamic acid.
- 2-Oxo-glutaric acid reacts with L-erythro-4-Hydroxy-glutamic acid.
- 4-Hydroxy-2-oxo-glutaric acid reacts with L-glutamic acid.
- L-erythro-4-Hydroxy-glutamic acid reacts with 2-Oxo-glutaric acid.

Genes (2): GOT1, GOT2
Small molecules (4): 2-Oxo-glutaric acid; 4-Hydroxy-2-oxo-glutaric acid; L-erythro-4-Hydroxy-glutamic acid; L-glutamic acid

Pathway: 2-Oxo-glutaric acid + L-erythro-4-Hydroxy-glutamic acid = L-Glutamic acid + D-4-Hydroxy-2-oxo-glutaric acid ( Arginine and Proline metabolism )